# References for The Membrane Mg2+ Transporter (MMgT) Family (TC 1.A.67)

Goytain, A. and G.A. Quamme. (2008). Identification and characterization of a novel family of membrane magnesium transporters, MMgT1 and MMgT2. Am. J. Physiol. Cell Physiol. 294(2): C495-502.
Guna, A., N. Volkmar, J.C. Christianson, and R.S. Hegde. (2018). The ER membrane protein complex is a transmembrane domain insertase. Science 359: 470-473.
Saier, M.H., Jr. (2003). Tracing pathways of transport protein evolution. Mol. Microbiol. 48: 1145-1156.
Schäffers, O.J.M., J.G.J. Hoenderop, R.J.M. Bindels, and J.H.F. de Baaij. (2018). The rise and fall of novel renal magnesium transporters. Am. J. Physiol. Renal Physiol 314: F1027-F1033.
Wunderlich, J. (2022). Updated List of Transport Proteins in. Front Cell Infect Microbiol 12: 926541.